Drug: Deutivacaftor (USAN/INN)
KEGG drug D11423

Properties
* Formula: C24H28N2O3
* Exact mass: 401.2665
* Mol weight: 392.49

Efficacy
* CFTR modulator

Targets
* CFTR (ABCC7)

Pathways of the targets
* ABC transporters (hsa02010)

Classification
* Target-based classification of drugs > Transporters > ABC transporters > ABCC subfamily > CFTR (ABCC7)

Comment
* Treatment of cystic fibrosis
* Product (mixture): D13024<US>

Cross-references
* CAS: 1413431-07-8
* PubChem: 384585400
